Organism: Homo sapiens

Regulation collected from pathway and interaction resources:
ATM (Serine-protein kinase ATM) activates [this gene product] [PhosphoSite, SIGNOR, SPIKE, iPTMnet; PMID 30612738, 17525332]
DMPK (Myotonin-protein kinase) acts on [this gene product] [HPRD, PhosphoPoint, SPIKE; PMID 16713569]
TRIB2 (Tribbles homolog 2) acts on [this gene product] [HPRD, PhosphoPoint, SPIKE; PMID 16713569]
Signalling regulators without a cited paper, each acts on [this gene product]: TRIM24 [PhosphoPoint]
hsa-let-7e-5p targets the mRNA of [this gene product] [miRTarBase; PMID 38820386]
Phosphorylation at Ser318 by ATM [PhosphoSite, SIGNOR; PMID 30612738]
Binding partners, no direction known: ADAM33 [HPRD, SPIKE; PMID 16713569]; ADPGK [HPRD, SPIKE; PMID 16713569]; AGR2 [HPRD, SPIKE; PMID 16713569]; ANKRD13D [HPRD, SPIKE; PMID 16713569, 17145710]; AREG [HPRD, SPIKE; PMID 16713569]; ARL4C [HPRD, SPIKE; PMID 16713569]; ATP5IF1 [HPRD, SPIKE; PMID 16713569]; ATP5MK [HPRD, SPIKE; PMID 16713569]; ATXN1 [BioGRID, HINT, HPRD, Lit-BM-17, SPIKE; PMID 11001934, 16713569]; BAG6 [BioGRID, HPRD, Lit-BM-17, SPIKE; PMID 27113755, 16713569]; BPIFA1 [HPRD, SPIKE; PMID 16713569]; C1QTNF1 [HPRD, SPIKE; PMID 16713569]; C1orf94 [HPRD, SPIKE; PMID 16713569, 17145710]; CACNA1G [HPRD, SPIKE; PMID 16713569]; CCDC107 [HPRD, SPIKE; PMID 16713569, 17145710]; CCDC134 [HPRD, SPIKE; PMID 16713569]; CCDC136 [HPRD, SPIKE; PMID 16713569]; CCDC14 [HPRD, SPIKE; PMID 16713569]; CCDC33 [HPRD, SPIKE; PMID 16713569, 17145710]; CCL21 [HPRD, SPIKE; PMID 16713569]; CD99 [HPRD, SPIKE; PMID 16713569]; CDSN [HPRD, SPIKE; PMID 16713569]; CEND1 [HPRD, SPIKE; PMID 16713569, 17145710]; COL8A1 [HPRD, SPIKE; PMID 16713569]; COPB1 [HPRD, SPIKE; PMID 16713569]; CPSF6 [HPRD, SPIKE; PMID 16713569]; CRIPT [HPRD, SPIKE; PMID 16713569, 17145710]; CSTF2 [HPRD, SPIKE; PMID 16713569]; CSTF2T [HPRD, SPIKE; PMID 16713569]; CSTPP1 [HPRD, SPIKE; PMID 16713569]
Binding partners, no direction known: CYB5R1 [HPRD, SPIKE; PMID 16713569]; DAZAP2 [HPRD, SPIKE; PMID 16713569]; DKK3 [HPRD, SPIKE; PMID 16713569]; DTX2 [HPRD, Lit-BM-17, SPIKE; PMID 16713569]; EAPP [HPRD, SPIKE; PMID 16713569]; EDN1 [HPRD, SPIKE; PMID 16713569]; EEF1A1 [HPRD, SPIKE; PMID 16169070, 16713569]; EFEMP2 [HPRD, SPIKE; PMID 16713569]; ELF5 [HPRD, SPIKE; PMID 16713569]; EPDR1 [HPRD, SPIKE; PMID 16713569]; ERP27 [HPRD, SPIKE; PMID 16713569, 17145710]; ERP29 [HPRD, SPIKE; PMID 16713569]; FA2H [HPRD, SPIKE; PMID 16713569]; FGFBP1 [HPRD, SPIKE; PMID 16713569]; FKBP2 [HPRD, Lit-BM-17, SPIKE; PMID 16713569]; FZD7 [HPRD, SPIKE; PMID 16713569]; GABRD [HPRD, SPIKE; PMID 16713569]; GDI1 [HPRD, SPIKE; PMID 16713569]; GKAP1 [HPRD, SPIKE; PMID 16713569]; GPX7 [HPRD, SPIKE; PMID 16713569]; HAVCR1 [HPRD, SPIKE; PMID 16713569]; HGS [HPRD, SPIKE; PMID 16713569]; HK2 [HPRD, SPIKE; PMID 16713569]; HSPA13 [HINT, HPRD, SPIKE; PMID 35914814, 16713569]; HSPA5 [HINT, Lit-BM-17; PMID 11162551, 26496610]; IGFBP6 [HPRD, SPIKE; PMID 16713569]; IGHM [HPRD, SPIKE; PMID 16713569]; IGLC1 [HPRD, SPIKE; PMID 16713569]; IMMT [HPRD, SPIKE; PMID 16713569]; IMPDH2 [HPRD, SPIKE; PMID 16713569]
Binding partners, no direction known: ITPRIPL1 [HPRD, SPIKE; PMID 16713569]; KLHL26 [HPRD, SPIKE; PMID 16713569]; KLHL42 [HPRD, SPIKE; PMID 16713569]; LAT2 [HPRD, SPIKE; PMID 16713569]; MDK [HPRD, SPIKE; PMID 16713569]; MIEF2 [HPRD, SPIKE; PMID 16713569]; MIF4GD [HPRD, SPIKE; PMID 16713569, 17145710]; MLLT6 [HPRD, Lit-BM-17, SPIKE; PMID 16713569]; MOAP1 [HPRD, SPIKE; PMID 16713569]; MYDGF [HPRD, SPIKE; PMID 16713569]; Mgu [HPRD, SPIKE; PMID 16713569]; NAE1 [HPRD, SPIKE; PMID 16169070, 16713569]; NME3 [HPRD, SPIKE; PMID 16713569]; NOMO1 [HPRD, SPIKE; PMID 16713569]; NOMO3 [HPRD, SPIKE; PMID 16713569]; NOTCH2NLA [HPRD, Lit-BM-17, SPIKE; PMID 16713569]; NPHP1 [HPRD, SPIKE; PMID 16713569]; NPPA [HPRD, SPIKE; PMID 16713569]; NXF1 [HPRD, SPIKE; PMID 16713569]; OAT [HPRD, SPIKE; PMID 16713569]; PBXIP1 [HPRD, SPIKE; PMID 16713569]; PCDH17 [HPRD, SPIKE; PMID 16713569]; PCDH8 [HPRD, SPIKE; PMID 16713569]; PDIA5 [HPRD, SPIKE; PMID 16713569]; PDLIM7 [HPRD, Lit-BM-17, SPIKE; PMID 16713569]; PELI2 [HPRD, SPIKE; PMID 16713569]; PICK1 [HPRD, SPIKE; PMID 16713569]; PIN1 [HPRD, SPIKE; PMID 16713569]; PIP4K2B [HPRD, SPIKE; PMID 16713569]; PLAAT3 [HPRD, SPIKE; PMID 16713569]
Binding partners, no direction known: PMEPA1 [HPRD, SPIKE; PMID 16713569]; PNMA1 [HPRD, SPIKE; PMID 16713569]; PPIB [HPRD, SPIKE; PMID 16713569]; PPIC [HPRD, SPIKE; PMID 16713569]; PRPF40A [HPRD, Lit-BM-17, SPIKE; PMID 15231748, 16713569]; PTN [HPRD, Lit-BM-17, SPIKE; PMID 16169070, 16713569]; PTPRN [HPRD, SPIKE; PMID 16713569]; PTPRN2 [HPRD, SPIKE; PMID 16713569]; QSOX1 [HPRD, SPIKE; PMID 16713569]; RAD23A [HPRD, SPIKE; PMID 16713569]; RAI2 [HPRD, SPIKE; PMID 16713569]; RBM10 [HPRD, SPIKE; PMID 16713569]; RBM10 [HPRD, SPIKE; PMID 16713569]; RIC8A [HPRD, SPIKE; PMID 16713569, 17145710]; RNF11 [HPRD, SPIKE; PMID 15231748, 16713569]; RNPS1 [HPRD, SPIKE; PMID 16713569]; ROBO2 [HPRD, SPIKE; PMID 16713569]; RPN1 [HPRD, SPIKE; PMID 16713569]; RSRC2 [HPRD, SPIKE; PMID 16713569]; RUNX1T1 [HPRD, SPIKE; PMID 16713569]; RXRA [HPRD, SPIKE; PMID 16169070, 16713569]; SCAF1 [HPRD, SPIKE; PMID 16713569]; SCG2 [HPRD, SPIKE; PMID 16713569]; SCG5 [HPRD, Lit-BM-17, SPIKE; PMID 16713569, 16169070]; SCMH1 [HPRD, SPIKE; PMID 16713569]; SEMG1 [HPRD, SPIKE; PMID 16713569]; SERPINE1 [HPRD, SPIKE; PMID 16713569]; SERPINI2 [HPRD, SPIKE; PMID 16713569]; SMAD9 [HPRD, SPIKE; PMID 15231748, 16713569]; SMARCB1 [HPRD, SPIKE; PMID 16169070, 16713569]
Binding partners, no direction known: SPAG8 [HPRD, SPIKE; PMID 16713569]; SPINT1 [HPRD, SPIKE; PMID 16713569]; SPP1 [HINT, HPRD, Lit-BM-17, SPIKE; PMID 11162551, 16713569]; SRGN [HPRD, SPIKE; PMID 16713569]; SRSF2 [HPRD, SPIKE; PMID 16713569]; STAM2 [HPRD, SPIKE; PMID 16713569]; STMN1 [HPRD, SPIKE; PMID 16713569]; SUPT20H [HPRD, SPIKE; PMID 16713569]; TFF1 [HPRD, SPIKE; PMID 16713569]; TGFB1I1 [HPRD, SPIKE; PMID 16713569]; TNRC6B [HPRD, SPIKE; PMID 16713569, 17145710]; TRAF2 [HPRD, SPIKE; PMID 16713569]; TRIM32 [HPRD, Lit-BM-17, SPIKE; PMID 16713569]; UBQLN1 [HINT, HPRD, IntAct, Lit-BM-17, SPIKE; PMID 23459205, 16713569]; UBQLN2 [HPRD, SPIKE; PMID 16713569]; [this gene product] [HINT, HPRD, IntAct, Lit-BM-17; PMID 11001934, 23459205, 16713569]; UBR7 [HPRD, SPIKE; PMID 16713569]; UNC119 [HPRD, SPIKE; PMID 16169070, 16713569]; VIP [HPRD, SPIKE; PMID 16713569]; WAC [HPRD, SPIKE; PMID 16713569]; YWHAQ [DOMINO, HPRD, SPIKE; PMID 16713569]; ZBTB22 [HPRD, SPIKE; PMID 16169070, 16713569]; ZDHHC3 [HPRD, SPIKE; PMID 16713569]; ZFPM2 [HPRD, SPIKE; PMID 16713569]; ZG16B [HPRD, SPIKE; PMID 16713569]; ZNF205 [HPRD, Lit-BM-17, SPIKE; PMID 16713569]

Intercellular roles and location: intracellular, transmembrane

Target: UBQLN4
Identifier: Q9NRR5
Protein name: Ubiquilin-4